Pathway figure: Overview of polyamine biosynthesis and dietary sources related to the polyamine pathway
Paper: Dietary polyamine intake and risk of colorectal adenomatous polyps. Ashley J Vargas, et al. Am J Clin Nutr. 2012 Jul;96(1):133-141. PMC3374737, FIGURE 1
Candidate Homo sapiens genes, from OCR of the figure and alias matching: ACSM3, SLTM

Caption: Overview of polyamine biosynthesis and dietary sources related to the polyamine pathway. Polyamines come from exogenous sources (mainly the diet), or they can be biosynthesized in the cell. Putrescine is synthesized after arginine is converted into ornithine via the urea cycle. Ornithine is then decarboxylated by the rate-limiting enzyme in polyamine synthesis, ODC. The addition of a propylamine group to putrescine gives rise to spermidine. This propylamine group is donated by dcSAM via spermidine synthase. Spermidine can be subsequently propylaminated by spermine synthase to make spermine. Spermine can be recycled back to spermidine and eventually putrescine via PAO. The polyamine cycle is closely tied to the Met cycle via SAM (). SAM is derived from adding an adenosine group to Met and can be decarboxylated by SAM decarboxylase to form dcSAM, which is vital for polyamine biosynthesis. SAM can also be demethylated to SAH, hCys, and eventually recycled to Met. Met can also be derived from the diet. The conversion of hCys to Met is a required coreaction to the 5-methyl THF to THF. This is the link between folate and Met cycles. THF can go on to purine synthesis or be converted to 5,10-methyl THF for pyramidine synthesis. Like Met, THF can be derived from the diet. However, dietary folate must first be converted to DHF and then to THF. dcSAM, decarboxylated S-adenosylmethionine; DHF, dihydrofolate; hCys, homocysteine; Met, methionine; ODC, ornithine decarboxylase; PAO, polyamine oxidase; SAH, S-adenosylhomocysteine; SAM, S-adenosylmethionine; THF, tetrahydrofolate.
